Fatty acid biosynthesis in Callithrix jacchus (White-tufted-ear marmoset) (Simia Jacchus)

Class: Lipid metabolism

Member: Estradiol 17-beta-dehydrogenase 8, gene HSD17B8, UniProt Q9GME3, EC 1.1.1.62, 1.1.1.-, 1.1.1.239
  17beta-estradiol + NAD(+) = estrone + NADH + H(+) [RHEA:24612]
  17beta-estradiol + NADP(+) = estrone + NADPH + H(+) [RHEA:24616]
  testosterone + NAD(+) = androst-4-ene-3,17-dione + NADH + H(+) [RHEA:14929]
  Location: Mitochondrion matrix
  Evidence for the pathway: by similarity
